Organism: Escherichia coli K-12
EC: 3.5.4.19; 3.6.1.31

Function:
Involved in phosphoribosyl-AMP cyclohydrolase activity. 1-(5-phosphoribosyl)-ATP + H(2)O = 1-(5- phosphoribosyl)-AMP + diphosphate.

Reactions catalysed:
Phosphoribosyl-ATP + Water => Hydrogen Ion + Pyrophosphate + Phosphoribosyl-AMP
Phosphoribosyl-AMP + Water => 1-(5'-Phosphoribosyl)-5-amino-4-imidazolecarboxamide

Enzyme or complex:  phosphoribosyl-AMP cyclohydrolase / phosphoribosyl-ATP pyrophosphatase (Histidine biosynthesis bifunctional protein hisIE, hisI, UniProt P06989)